bis(phenylimidazoselenazolyl) diselenide
Rattus norvegicus, Comparative Toxicogenomics Database, MeSH C581290

Bis(phenylimidazoselenazolyl) diselenide results in decreased activity of protein:
- Alad (PMID 25818048)

Effects on cell and tissue processes:
- bis(phenylimidazoselenazolyl) diselenide results in decreased lipid catabolic process, in Brain (PMID 25818048)
- bis(phenylimidazoselenazolyl) diselenide results in decreased protein modification process, in Brain (PMID 25818048)
